Caption: Working model for AtNUDT7 protein, linking redox and oxidative cell death cycles. Biotic and abiotic stresses including suboptimal growing conditions lead to alterations in ascorbate, GSH and PNs. Changes in NADH induces AtNUDT7 and maybe crucial to restore the balance of NAD+:NADH redox couple. In the absence of AtNUDT7 protein, NADH levels increase and trigger the accumulation of SA by an unknown mechanism and activate the SAR pathway, which in turn can antagonize ABA signaling. SA accumulation can trigger cell death via ROS, which in turn can inhibit the cell death promotive SA signal. Reduction in ATP levels in Atnudt7-1 may be due to constitutive activation of defense/stress signaling that in turn may lead to growth retardation.
Paper: Modulation of redox homeostasis under suboptimal conditions by Arabidopsis nudix hydrolase 7. Niranjani Jambunathan, et al. BMC Plant Biol. 2010;10:173-173. PMC3095304, F10
Pathway figure: Working model for AtNUDT7 protein, linking redox and oxidative cell death cycles
